Pathway: nitrate reduction (assimilation)
Organism: Salmonella choleraesuis (strain SC-B67)

Class: Nitrogen metabolism

Member: Cytochrome c-552, gene nrfA (SCH_4156), UniProt Q57GV0, EC 1.7.2.2
  6 Fe(III)-[cytochrome c] + NH4(+) + 2 H2O = 6 Fe(II)-[cytochrome c] + nitrite + 8 H(+) [RHEA:13089]
  Cofactors: Ca(2+), heme c
  Location: Periplasm
  Function: Catalyzes the reduction of nitrite to ammonia, consuming six electrons in the process.
  Evidence for the pathway: by sequence model
